PAQR3 mediates PPARG polyubiquitination by STUB1 in macrophages. (Human)
GO-CAM causal activity model. Organism: Homo sapiens.

Activities:
1. ubiquitin-like ligase-substrate adaptor activity, enabled by PAQR3 [GO_REF:0000024]
   input: PPARG [GO_REF:0000024]; STUB1 [GO_REF:0000024]
   occurs in: Golgi membrane (part of macrophage) [PMID 26311497]
   part of: positive regulation of proteasomal ubiquitin-dependent protein catabolic process (part of negative regulation of peroxisome proliferator activated receptor signaling pathway) [GO_REF:0000024]
   directly positively regulates (+) step 2 (STUB1 ubiquitin protein ligase activity) [GO_REF:0000024]

2. ubiquitin protein ligase activity, enabled by STUB1 [PMID 26265139]
   input: PPARG [GO_REF:0000024]
   occurs in: cytoplasm (part of macrophage) [PMID 23973223]
   part of: proteasome-mediated ubiquitin-dependent protein catabolic process (part of negative regulation of peroxisome proliferator activated receptor signaling pathway) [PMID 19713937]
   directly negatively regulates (-) step 3 (PPARG nuclear receptor activity) [GO_REF:0000024]

3. nuclear receptor activity, enabled by PPARG [PMID 12955147]
   occurs in: nucleus (part of macrophage) [PMID 16271724]
   part of: peroxisome proliferator activated receptor signaling pathway [PMID 12955147]

Gene products: PAQR3, PPARG, STUB1